RPP25: pathway-derived functional interactions
Reactome functional interaction network. Organism: Homo sapiens.

- RPP25 is acted on by [activation, same complex, shared input] CSNK1D, CSNK1E.
- RPP25 is acted on by [activation] BUD23.
- RPP25 is acted on by [catalysis, same complex, shared input] NOB1.
- RPP25 is functionally linked, without direction, to [same complex] BYSL, FAU, LTV1, PNO1, POP1, POP4, POP5, POP7, RIOK1, RIOK2, RPP14, RPP21, RPP30, RPP38, RPP40, RPS10, RPS11, RPS12, RPS13, RPS14, RPS15, RPS15A, RPS16, RPS17, RPS18, RPS19, RPS2, RPS20, RPS21, RPS23, RPS24, RPS25, RPS26, RPS27, RPS27A, RPS28, RPS29, RPS3, RPS3A, RPS4X, RPS4Y1, RPS5, RPS6, RPS7, RPS8, RPS9, RPSA, TSR1.
- RPP25 is functionally linked, without direction, to [shared input] RIOK3.